# Zur regulon

Organism: Idiomarina loihiensis L2TR
Source: RegPrecise 3
Regulator type: Transcription factor
Regulation mode: repressor
Size: 3 genes in 3 operons
Method: comparative genomics reconstruction; positions are relative to the first gene's start codon

Regulated operons:
- omr2. Site: TTATTGTTATAATATAACATTAC at -56 (score 6.8). Genes: omr2 (IL2588): Zinc-regulated outer membrane receptor.
- omr. Site: GTAATGTTATATTATTACAATAA at -64 (score 6.3). Genes: omr (IL1028): Zinc-regulated outer membrane receptor.
- PF03203. Site: CGTATGTTATAATATTACAGCTT at -50 (score 5.7). Genes: PF03203 (IL2274): MerC-like membrane protein.

Biological process: Zinc homeostasis
Effector: Zinc ion, (Zn2+)
Regulator family: FUR
Regulator locus tag: IL1929
Regulog: Zur - Alteromonadales
